Protein lipoylation via endogenous pathway in Clavibacter michiganensis subsp. michiganensis (strain NCPPB 382)

Class: Protein modification

Sub-pathway: protein N(6)-(lipoyl)lysine from octanoyl-[acyl-carrier-protein]
Step 1 of 2: Octanoyltransferase, gene lipB (CMM_1209), UniProt A5CQA0, EC 2.3.1.181
  octanoyl-[ACP] + L-lysyl-[protein] = N(6)-octanoyl-L-lysyl-[protein] + holo-[ACP] + H(+) [RHEA:17665]
  Location: Cytoplasm
  Evidence for the pathway: by sequence model
Step 2 of 2: Lipoyl synthase, gene lipA (CMM_1208), UniProt A5CQ99, EC 2.8.1.8
  [[Fe-S] cluster scaffold protein carrying a second [4Fe-4S](2+) cluster] + N(6)-octanoyl-L-lysyl-[protein] + 2 oxidized [2Fe-2S]-[ferredoxin] + 2 S-adenosyl-L-methionine + 4 H(+) = [[Fe-S] cluster scaffold protein] + N(6)-[(R)-dihydrolipoyl]-L-lysyl-[protein] + 4 Fe(3+) + 2 hydrogen sulfide + 2 5'-deoxyadenosine + 2 L-methionine + 2 reduced [2Fe-2S]-[ferredoxin] [RHEA:16585]
  Cofactors: [4Fe-4S] cluster
  Location: Cytoplasm
  Evidence for the pathway: by sequence model
